PDGFC
Organism: Homo sapiens

Complexes listed under this subunit:
Platelet-derived growth factor CC complex: PDGFC [ComplexPortal; PMID 14755292, 15207811]